# Nucleosome core
Organism: Homo sapiens
Source: UniProt keyword, keyword

Members (54):
CENPA, H2AB1, H2AB3, H2AC1, H2AC12, H2AC14, H2AC15, H2AC18, H2AC20, H2AC21, H2AC25, H2AC4, H2AC6, H2AC7, H2AJ, H2AL3, H2AX, H2AZ1, H2AZ2, H2BC1, H2BC11, H2BC12, H2BC12L, H2BC13, H2BC14, H2BC15, H2BC17, H2BC18, H2BC19P, H2BC20P, H2BC21, H2BC26, H2BC3, H2BC5, H2BC7, H2BC9, H2BK1, H2BW1, H2BW2, H3-3A, H3-4, H3-5, H3-7, H3C11, H3C15, H4C4, H4C7, MACROH2A1, MACROH2A2, PRM1
PRM2, PRM3, TNP1, TNP2